Protein ubiquitination in Rattus norvegicus (Rat) (part 4 of 5)

Class: Protein modification

Member: E3 ubiquitin-protein ligase RNF114, gene Rnf114, UniProt Q6J2U6, EC 2.3.2.27
  S-ubiquitinyl-[E2 ubiquitin-conjugating enzyme]-L-cysteine + [acceptor protein]-L-lysine = [E2 ubiquitin-conjugating enzyme]-L-cysteine + N(6)-ubiquitinyl-[acceptor protein]-L-lysine.
  Location: Cytoplasm. Nucleus
  Function: E3 ubiquitin-protein ligase that promotes the ubiquitination of various substrates. In turn, participates in the regulation of many biological processes including cell cycle, apoptosis, osteoclastogenesis as well as innate or adaptive immunity. Acts as negative regulator of NF-kappa-B-dependent transcription by promoting the ubiquitination and stabilization of the NF-kappa-B inhibitor TNFAIP3. May promote the ubiquitination of TRAF6 as well. Also acts as a negative regulator of T-cell activation. Inhibits cellular dsRNA responses and interferon production by targeting MAVS component for proteasomal degradation. Ubiquitinates the CDK inhibitor CDKN1A leading to its degradationand probably also CDKN1B and CDKN1C. This activity stimulates cell cycle G1-to-S phase transition and suppresses cellular senescence. May play a role in spermatogenesis.
  Evidence for the pathway: by similarity
Member: E3 ubiquitin-protein ligase RNF123, gene Rnf123, UniProt D3ZXK7, EC 2.3.2.27
  S-ubiquitinyl-[E2 ubiquitin-conjugating enzyme]-L-cysteine + [acceptor protein]-L-lysine = [E2 ubiquitin-conjugating enzyme]-L-cysteine + N(6)-ubiquitinyl-[acceptor protein]-L-lysine.
  Location: Cytoplasm
  Function: Catalytic subunit of the KPC complex that acts as E3 ubiquitin-protein ligase. Promotes the ubiquitination and proteasome-mediated degradation of CDKN1B which is the cyclin-dependent kinase inhibitor at the G0-G1 transition of the cell cycle. Also acts as a key regulator of the NF-kappa-B signaling by promoting maturation of the NFKB1 component of NF-kappa-B: acts by catalyzing ubiquitination of the NFKB1 p105 precursor, leading to limited proteasomal degradation of NFKB1 p105 and generation of the active NFKB1 p50 subunit. Functions also as an inhibitor of innate antiviral signaling mediated by RIGI and IFIH1 independently of its E3 ligase activity. Interacts with the N-terminal CARD domains of RIGI and IFIH1 and competes with the downstream adapter MAVS.
  Evidence for the pathway: by similarity
Member: E3 ubiquitin-protein ligase RNF13, gene Rnf13, UniProt Q66HG0, EC 2.3.2.27
  S-ubiquitinyl-[E2 ubiquitin-conjugating enzyme]-L-cysteine + [acceptor protein]-L-lysine = [E2 ubiquitin-conjugating enzyme]-L-cysteine + N(6)-ubiquitinyl-[acceptor protein]-L-lysine.
  Location: Endoplasmic reticulum membrane; Single-pass type I membrane protein. Late endosome membrane; Single-pass type I membrane protein. Lysosome membrane; Single-pass type I membrane protein. Nucleus inner membrane; Single-pass type I membrane protein
  Function: E3 ubiquitin-protein ligase that regulates cell proliferation. Involved in apoptosis regulation. Mediates ER stress-induced activation of JNK signaling pathway and apoptosis by promoting ERN1 activation and splicing of XBP1 mRNA. Also involved in protein trafficking and localization.
  Evidence for the pathway: by similarity
Member: E3 ubiquitin-protein ligase RNF130, gene Rnf130, UniProt Q6Y290, EC 2.3.2.27
  S-ubiquitinyl-[E2 ubiquitin-conjugating enzyme]-L-cysteine + [acceptor protein]-L-lysine = [E2 ubiquitin-conjugating enzyme]-L-cysteine + N(6)-ubiquitinyl-[acceptor protein]-L-lysine.
  Location: Membrane; Single-pass type I membrane protein. Cytoplasm
  Function: Acts as an E3 ubiquitin-protein ligase (By similarity). May have a role during the programmed cell death of hematopoietic cells.
Member: E3 ubiquitin-protein ligase RNF133, gene Rnf133, UniProt Q6AY01, EC 2.3.2.27
  S-ubiquitinyl-[E2 ubiquitin-conjugating enzyme]-L-cysteine + [acceptor protein]-L-lysine = [E2 ubiquitin-conjugating enzyme]-L-cysteine + N(6)-ubiquitinyl-[acceptor protein]-L-lysine.
  Location: Endoplasmic reticulum membrane; Single-pass membrane protein
  Function: Has E3 ubiquitin-protein ligase activity. Plays a role in male fecundity through the interaction with the E2 ubituitin-protein ligase UBE2J1.
  Evidence for the pathway: by similarity
Member: E3 ubiquitin-protein ligase RNF135, gene Rnf135, UniProt Q5M929, EC 2.3.2.27
  S-ubiquitinyl-[E2 ubiquitin-conjugating enzyme]-L-cysteine + [acceptor protein]-L-lysine = [E2 ubiquitin-conjugating enzyme]-L-cysteine + N(6)-ubiquitinyl-[acceptor protein]-L-lysine.
  Location: Cytoplasm. Cytoplasm, Stress granule
  Function: E2-dependent E3 ubiquitin-protein ligase that functions as a RIGI coreceptor in the sensing of viral RNAs in cell cytoplasm and the activation of the antiviral innate immune response. Together with the UBE2D3, UBE2N and UB2V1 E2 ligases, catalyzes the 'Lys-63'-linked polyubiquitination of RIGI oligomerized on viral RNAs, an essential step in the activation of the RIG-I signaling pathway. Through a ubiquitin-independent parallel mechanism, which consists in bridging RIGI filaments forming on longer viral RNAs, further activates the RIG-I signaling pathway. This second mechanism that synergizes with the ubiquitin-dependent one would thereby allow an RNA length-dependent regulation of the RIG-I signaling pathway. Associated with the E2 ligase UBE2N, also constitutively synthesizes unanchored 'Lys-63'-linked polyubiquitin chains that may also activate the RIG-I signaling pathway.
  Evidence for the pathway: by similarity
Member: E3 ubiquitin-protein ligase RNF138, gene Rnf138, UniProt Q99PD2, EC 2.3.2.27
  S-ubiquitinyl-[E2 ubiquitin-conjugating enzyme]-L-cysteine + [acceptor protein]-L-lysine = [E2 ubiquitin-conjugating enzyme]-L-cysteine + N(6)-ubiquitinyl-[acceptor protein]-L-lysine.
  Location: Chromosome
  Function: E3 ubiquitin-protein ligase involved in DNA damage response by promoting DNA resection and homologous recombination. Recruited to sites of double-strand breaks following DNA damage and specifically promotes double-strand break repair via homologous recombination. Two different, non-exclusive, mechanisms have been proposed. According to a report, regulates the choice of double-strand break repair by favoring homologous recombination over non-homologous end joining (NHEJ): acts by mediating ubiquitination of XRCC5/Ku80, leading to remove the Ku complex from DNA breaks, thereby promoting homologous recombination. According to another report, cooperates with UBE2Ds E2 ubiquitin ligases (UBE2D1, UBE2D2, UBE2D3 or UBE2D4) to promote homologous recombination by mediating ubiquitination of RBBP8/CtIP. Together with NLK, involved in the ubiquitination and degradation of TCF/LEF. Also exhibits auto-ubiquitination activity in combination with UBE2K. May act as a negative regulator in the Wnt/beta-catenin-mediated signaling pathway.
  Evidence for the pathway: by similarity
Member: E3 ubiquitin-protein ligase RNF146, gene Rnf146, UniProt Q5XIK5, EC 2.3.2.27
  S-ubiquitinyl-[E2 ubiquitin-conjugating enzyme]-L-cysteine + [acceptor protein]-L-lysine = [E2 ubiquitin-conjugating enzyme]-L-cysteine + N(6)-ubiquitinyl-[acceptor protein]-L-lysine.
  Regulation: The RING-type domain is predominantly in an inactive state. Poly-ADP-ribose-binding triggers the allosteric switch to the RING-active state, promoting E3 ubiquitin-protein ligase activity.
  Location: Cytoplasm, cytosol. Nucleus
  Evidence for the pathway: by similarity
Member: E3 ubiquitin-protein ligase RNF152, gene Rnf152, UniProt D4A723, EC 2.3.2.27
  S-ubiquitinyl-[E2 ubiquitin-conjugating enzyme]-L-cysteine + [acceptor protein]-L-lysine = [E2 ubiquitin-conjugating enzyme]-L-cysteine + N(6)-ubiquitinyl-[acceptor protein]-L-lysine.
  Location: Lysosome membrane; Single-pass membrane protein
  Function: E3 ubiquitin-protein ligase that acts as a negative regulator of mTORC1 signaling by mediating ubiquitination of RagA/RRAGA and RHEB. Catalyzes 'Lys-63'-linked polyubiquitination of RagA/RRAGA in response to amino acid starvation, thereby regulating mTORC1 signaling. Also mediates monoubiquitination of RHEB, promoting its association with the TSC-TBC complex and subsequent inhibition. Also mediates 'Lys-48'-linked polyubiquitination of target proteins and their subsequent targeting to the proteasome for degradation. Induces apoptosis when overexpressed.
  Evidence for the pathway: by similarity
Member: E3 ubiquitin-protein ligase RNF166, gene Rnf166, UniProt Q6J1I7, EC 2.3.2.27
  S-ubiquitinyl-[E2 ubiquitin-conjugating enzyme]-L-cysteine + [acceptor protein]-L-lysine = [E2 ubiquitin-conjugating enzyme]-L-cysteine + N(6)-ubiquitinyl-[acceptor protein]-L-lysine.
  Location: Cytoplasm
  Function: E3 ubiquitin-protein ligase that promotes the ubiquitination of different substrates. In turn, participates in different biological processes including interferon production or autophagy. Plays a role in the activation of RNA virus-induced interferon-beta production by promoting the ubiquitination of TRAF3 and TRAF6. Also plays a role in the early recruitment of autophagy adapters to bacteria. Mediates 'Lys-29' and 'Lys-33'-linked ubiquitination of SQSTM1 leading to xenophagic targeting of bacteria and inhibition of their replication.
  Evidence for the pathway: by similarity
Member: E3 ubiquitin-protein ligase RNF167, gene Rnf167, UniProt Q5XIL0, EC 2.3.2.27
  S-ubiquitinyl-[E2 ubiquitin-conjugating enzyme]-L-cysteine + [acceptor protein]-L-lysine = [E2 ubiquitin-conjugating enzyme]-L-cysteine + N(6)-ubiquitinyl-[acceptor protein]-L-lysine.
  Location: Lysosome membrane; Single-pass type I membrane protein. Endosome membrane; Single-pass type I membrane protein. Endomembrane system; Single-pass membrane protein. Cell membrane; Single-pass type I membrane protein
  Function: E3 ubiquitin-protein ligase that acts as a regulator of the TORC1 signaling pathway. Positively regulates the TORC1 signaling pathway independently of arginine levels: acts by catalyzing 'Lys-29'-polyubiquitination and degradation of CASTOR1, releasing the GATOR2 complex from CASTOR1. Also negatively regulates the TORC1 signaling pathway in response to leucine deprivation: acts by mediating 'Lys-63'-linked polyubiquitination of SESN2, promoting SESN2-interaction with the GATOR2 complex. Also involved in protein trafficking and localization. Acts as a regulator of synaptic transmission by mediating ubiquitination and degradation of AMPAR receptor GluA2/GRIA2. Does not catalyze ubiquitination of GluA1/GRIA1. Also acts as a regulator of the recycling endosome pathway by mediating ubiquitination of VAMP3. Regulates lysosome positioning by catalyzing ubiquitination and degradation of ARL8B. Plays a role in growth regulation involved in G1/S transition by mediating, possibly by mediating ubiquitination of SLC22A18. Acts with a limited set of E2 enzymes, such as UBE2D1 and UBE2N.
  Evidence for the pathway: by similarity
Member: E3 ubiquitin-protein ligase RNF168, gene Rnf168, UniProt B2RYR0, EC 2.3.2.27
  S-ubiquitinyl-[E2 ubiquitin-conjugating enzyme]-L-cysteine + [acceptor protein]-L-lysine = [E2 ubiquitin-conjugating enzyme]-L-cysteine + N(6)-ubiquitinyl-[acceptor protein]-L-lysine.
  Location: Nucleus
  Function: E3 ubiquitin-protein ligase required for accumulation of repair proteins to sites of DNA damage. Acts with UBE2N/UBC13 to amplify the RNF8-dependent histone ubiquitination. Recruited to sites of DNA damage at double-strand breaks (DSBs) by binding to ubiquitinated histone H2A and H2AX and amplifies the RNF8-dependent H2A ubiquitination, promoting the formation of 'Lys-63'-linked ubiquitin conjugates. This leads to concentrate ubiquitinated histones H2A and H2AX at DNA lesions to the threshold required for recruitment of TP53BP1 and BRCA1. Also recruited at DNA interstrand cross-links (ICLs) sites and promotes accumulation of 'Lys-63'-linked ubiquitination of histones H2A and H2AX, leading to recruitment of FAAP20 and Fanconi anemia (FA) complex, followed by interstrand cross-link repair. H2A ubiquitination also mediates the ATM-dependent transcriptional silencing at regions flanking DSBs in cis, a mechanism to avoid collision between transcription and repair intermediates. Also involved in class switch recombination in immune system, via its role in regulation of DSBs repair. Following DNA damage, promotes the ubiquitination and degradation of JMJD2A/KDM4A in collaboration with RNF8, leading to unmask H4K20me2 mark and promote the recruitment of TP53BP1 at DNA damage sites. Not able to initiate 'Lys-63'-linked ubiquitination in vitro; possibly due to partial occlusion of the UBE2N/UBC13-binding region. Catalyzes monoubiquitination of 'Lys-13' and 'Lys-15' of nucleosomal histone H2A (H2AK13Ub and H2AK15Ub, respectively).
  Evidence for the pathway: by sequence model
Member: E3 ubiquitin-protein ligase RNF181, gene Rnf181, UniProt Q6AXU4, EC 2.3.2.27
  S-ubiquitinyl-[E2 ubiquitin-conjugating enzyme]-L-cysteine + [acceptor protein]-L-lysine = [E2 ubiquitin-conjugating enzyme]-L-cysteine + N(6)-ubiquitinyl-[acceptor protein]-L-lysine.
  Function: E3 ubiquitin-protein ligase which accepts ubiquitin from an E2 ubiquitin-conjugating enzyme in the form of a thioester and then directly transfers the ubiquitin to targeted substrates. Catalyzes monoubiquitination of 26S proteasome subunit PSMC2/RPT1.
  Evidence for the pathway: by similarity
Member: E3 ubiquitin-protein ligase RNF182, gene Rnf182, UniProt D3ZBM4, EC 2.3.2.27
  S-ubiquitinyl-[E2 ubiquitin-conjugating enzyme]-L-cysteine + [acceptor protein]-L-lysine = [E2 ubiquitin-conjugating enzyme]-L-cysteine + N(6)-ubiquitinyl-[acceptor protein]-L-lysine.
  Location: Membrane; Multi-pass membrane protein. Cytoplasm
  Evidence for the pathway: by similarity
Member: E3 ubiquitin-protein ligase RNF185, gene Rnf185, UniProt Q568Y3, EC 2.3.2.27
  S-ubiquitinyl-[E2 ubiquitin-conjugating enzyme]-L-cysteine + [acceptor protein]-L-lysine = [E2 ubiquitin-conjugating enzyme]-L-cysteine + N(6)-ubiquitinyl-[acceptor protein]-L-lysine.
  Location: Mitochondrion outer membrane; Multi-pass membrane protein. Endoplasmic reticulum membrane; Multi-pass membrane protein
  Function: E3 ubiquitin-protein ligase that regulates selective mitochondrial autophagy by mediating 'Lys-63'-linked polyubiquitination of BNIP1. Acts in the endoplasmic reticulum (ER)-associated degradation (ERAD) pathway, which targets misfolded proteins that accumulate in the endoplasmic reticulum (ER) for ubiquitination and subsequent proteasome-mediated degradation. Protects cells from ER stress-induced apoptosis. Responsible for the cotranslational ubiquitination and degradation of CFTR in the ERAD pathway. Also acts as a regulator of the innate antiviral response by catalyzing 'Lys-27'-linked polyubiquitination of CGAS, thereby promoting CGAS cyclic GMP-AMP synthase activity. Preferentially associates with the E2 enzymes UBE2J1 and UBE2J2.
  Evidence for the pathway: by similarity
Member: E3 ubiquitin-protein ligase RNF187, gene Rnf187, UniProt D3Z8N2, EC 2.3.2.27
  S-ubiquitinyl-[E2 ubiquitin-conjugating enzyme]-L-cysteine + [acceptor protein]-L-lysine = [E2 ubiquitin-conjugating enzyme]-L-cysteine + N(6)-ubiquitinyl-[acceptor protein]-L-lysine.
  Location: Cytoplasm. Nucleus
  Function: E3 ubiquitin-protein ligase that acts as a coactivator of JUN-mediated gene activation in response to growth factor signaling via the MAP3K1 pathway, independently from MAPK8.
Member: E3 ubiquitin-protein ligase RING2, gene Rnf2, UniProt Q4KLY4, EC 2.3.2.27
  S-ubiquitinyl-[E2 ubiquitin-conjugating enzyme]-L-cysteine + [acceptor protein]-L-lysine = [E2 ubiquitin-conjugating enzyme]-L-cysteine + N(6)-ubiquitinyl-[acceptor protein]-L-lysine.
  Location: Nucleus. Cytoplasm. Chromosome
  Evidence for the pathway: by similarity
Member: E3 ubiquitin-protein ligase RNF34, gene Rnf34, UniProt Q6AYH3, EC 2.3.2.27
  S-ubiquitinyl-[E2 ubiquitin-conjugating enzyme]-L-cysteine + [acceptor protein]-L-lysine = [E2 ubiquitin-conjugating enzyme]-L-cysteine + N(6)-ubiquitinyl-[acceptor protein]-L-lysine. PMID:12859687
  Location: Cell membrane; Peripheral membrane protein. Endomembrane system; Peripheral membrane protein. Nucleus. Nucleus speckle. Cytoplasm, cytosol
  Function: E3 ubiquitin-protein ligase that regulates several biological processes through the ubiquitin-mediated proteasomal degradation of various target proteins. Ubiquitinates the caspases CASP8 and CASP10, promoting their proteasomal degradation, to negatively regulate cell death downstream of death domain receptors in the extrinsic pathway of apoptosis. May mediate 'Lys-48'-linked polyubiquitination of RIPK1 and its subsequent proteasomal degradation thereby indirectly regulating the tumor necrosis factor-mediated signaling pathway. Negatively regulates p53/TP53 through its direct ubiquitination and targeting to proteasomal degradation. Indirectly, may also negatively regulate p53/TP53 through ubiquitination and degradation of SFN. Mediates PPARGC1A proteasomal degradation probably through ubiquitination thereby indirectly regulating the metabolism of brown fat cells. Possibly involved in innate immunity, through 'Lys-48'-linked polyubiquitination of NOD1 and its subsequent proteasomal degradation.
  Evidence for the pathway: by similarity
Member: RING finger protein 39, gene Rnf39, UniProt Q920M2, EC 2.3.2.27
  S-ubiquitinyl-[E2 ubiquitin-conjugating enzyme]-L-cysteine + [acceptor protein]-L-lysine = [E2 ubiquitin-conjugating enzyme]-L-cysteine + N(6)-ubiquitinyl-[acceptor protein]-L-lysine.
  Location: Cytoplasm
  Function: Plays an inhibitory role in anti-RNA viral innate immunity by targeting the adapter DDX3X and promoting its 'Lys-48'-linked polyubiquitination. Alternatively, enhances the cGAS-STING pathway activation by promoting 'Lys-63'-linked ubiquitination of STING1, facilitating the STING1-TBK1 complex formation and STING1 activation.
  Evidence for the pathway: by similarity
Member: E3 ubiquitin-protein ligase RNF4, gene Rnf4, UniProt O88846, EC 2.3.2.27
  S-ubiquitinyl-[E2 ubiquitin-conjugating enzyme]-L-cysteine + [acceptor protein]-L-lysine = [E2 ubiquitin-conjugating enzyme]-L-cysteine + N(6)-ubiquitinyl-[acceptor protein]-L-lysine. PMID:18408734
  Location: Cytoplasm. Nucleus. Nucleus, nucleoplasm. Nucleus, PML body
  Function: E3 ubiquitin-protein ligase which binds polysumoylated chains covalently attached to proteins and mediates 'Lys-6'-, 'Lys-11'-, 'Lys-48'- and 'Lys-63'-linked polyubiquitination of those substrates and their subsequent targeting to the proteasome for degradation (PubMed:14987998, PubMed:15707587, PubMed:18408734). Regulates the degradation of several proteins including PML and the transcriptional activator PEA3 (PubMed:15707587, PubMed:20943951). Involved in chromosome alignment and spindle assembly, it regulates the kinetochore CENPH-CENPI-CENPK complex by targeting polysumoylated CENPI to proteasomal degradation (By similarity). Regulates the cellular responses to hypoxia and heat shock through degradation of respectively EPAS1 and PARP1 (By similarity). Alternatively, it may also bind DNA/nucleosomes and have a more direct role in the regulation of transcription for instance enhancing basal transcription and steroid receptor-mediated transcriptional activation (PubMed:11319220, PubMed:9710597). Catalyzes ubiquitination of sumoylated PARP1 in response to PARP1 trapping to chromatin, leading to PARP1 removal from chromatin by VCP/p97 (By similarity).
  Evidence for the pathway: experimental (PMID:18408734)
Member: E3 ubiquitin-protein ligase BRE1B, gene Rnf40, UniProt Q8CJB9, EC 2.3.2.27
  S-ubiquitinyl-[E2 ubiquitin-conjugating enzyme]-L-cysteine + [acceptor protein]-L-lysine = [E2 ubiquitin-conjugating enzyme]-L-cysteine + N(6)-ubiquitinyl-[acceptor protein]-L-lysine. PMID:12121982
  Location: Nucleus
Member: E3 ubiquitin-protein ligase RNF5, gene Rnf5, UniProt Q5M807, EC 2.3.2.27
  S-ubiquitinyl-[E2 ubiquitin-conjugating enzyme]-L-cysteine + [acceptor protein]-L-lysine = [E2 ubiquitin-conjugating enzyme]-L-cysteine + N(6)-ubiquitinyl-[acceptor protein]-L-lysine.
  Location: Cell membrane; Multi-pass membrane protein. Mitochondrion membrane; Multi-pass membrane protein. Endoplasmic reticulum membrane; Multi-pass membrane protein
  Evidence for the pathway: by similarity
Member: E3 ubiquitin-protein ligase RNF8, gene Rnf8, UniProt Q4KLN8, EC 2.3.2.27
  S-ubiquitinyl-[E2 ubiquitin-conjugating enzyme]-L-cysteine + [acceptor protein]-L-lysine = [E2 ubiquitin-conjugating enzyme]-L-cysteine + N(6)-ubiquitinyl-[acceptor protein]-L-lysine.
  Location: Nucleus. Cytoplasm. Midbody. Chromosome, telomere
  Evidence for the pathway: by sequence model
Member: E3 ubiquitin-protein ligase SH3RF1, gene Sh3rf1, UniProt Q71F54, EC 2.3.2.27
  S-ubiquitinyl-[E2 ubiquitin-conjugating enzyme]-L-cysteine + [acceptor protein]-L-lysine = [E2 ubiquitin-conjugating enzyme]-L-cysteine + N(6)-ubiquitinyl-[acceptor protein]-L-lysine.
  Location: Cytoplasm, perinuclear region. Cell projection, lamellipodium. Golgi apparatus, trans-Golgi network
Member: E3 ubiquitin-protein ligase SH3RF2, gene Sh3rf2, UniProt Q498M5, EC 2.3.2.27
  S-ubiquitinyl-[E2 ubiquitin-conjugating enzyme]-L-cysteine + [acceptor protein]-L-lysine = [E2 ubiquitin-conjugating enzyme]-L-cysteine + N(6)-ubiquitinyl-[acceptor protein]-L-lysine.
  Location: Nucleus
Member: Sharpin, gene Sharpin, UniProt Q9EQL9
  Location: Cytoplasm. Synapse
  Function: Non-catalytic component of the LUBAC complex which conjugates linear polyubiquitin chains in a head-to-tail manner to substrates and plays a key role in NF-kappa-B activation and regulation of inflammation. UBAC conjugates linear polyubiquitin to IKBKG, RIPK1 and RIPK2 and is involved in activation of the canonical NF-kappa-B and the JNK signaling pathways. Linear ubiquitination mediated by the LUBAC complex interferes with TNF-induced cell death and thereby prevents inflammation. LUBAC is recruited to the TNF-R1 signaling complex (TNF-RSC) following polyubiquitination of TNF-RSC components by BIRC2 and/or BIRC3, and conjugates linear polyubiquitin to IKBKG, RIPK1 and possibly other components contributing to the stability of the complex. The LUBAC complex is also involved in innate immunity by conjugating linear polyubiquitin chains at the surface of bacteria invading the cytosol to form the ubiquitin coat surrounding bacteria. LUBAC is not able to initiate formation of the bacterial ubiquitin coat, and can only promote formation of linear polyubiquitins on pre-existing ubiquitin. The bacterial ubiquitin coat acts as an 'eat-me' signal for xenophagy and promotes NF-kappa-B activation. Together with OTULIN, the LUBAC complex regulates the canonical Wnt signaling during angiogenesis.
  Evidence for the pathway: by similarity
Member: E3 ubiquitin-protein ligase SIAH1, gene Siah1, UniProt Q920M9, EC 2.3.2.27
  S-ubiquitinyl-[E2 ubiquitin-conjugating enzyme]-L-cysteine + [acceptor protein]-L-lysine = [E2 ubiquitin-conjugating enzyme]-L-cysteine + N(6)-ubiquitinyl-[acceptor protein]-L-lysine. PMID:11786535, PMID:15951807
  Location: Cytoplasm. Nucleus
  Evidence for the pathway: experimental (PMID:11786535, PMID:15951807)
Member: E3 ubiquitin-protein ligase SIAH2, gene Siah2, UniProt Q8R4T2, EC 2.3.2.27
  S-ubiquitinyl-[E2 ubiquitin-conjugating enzyme]-L-cysteine + [acceptor protein]-L-lysine = [E2 ubiquitin-conjugating enzyme]-L-cysteine + N(6)-ubiquitinyl-[acceptor protein]-L-lysine. PMID:11786535
  Location: Cytoplasm. Nucleus
  Evidence for the pathway: experimental (PMID:11786535)
Member: S-phase kinase-associated protein 1, gene Skp1, UniProt Q6PEC4
  Regulation: In oocytes and preimplantation embryos, SCF ubiquitin ligase complexes are maintained inactive by cytoplasmic lattices.
  Location: Chromosome, centromere
  Function: Essential component of the SCF (SKP1-CUL1-F-box protein) ubiquitin ligase complex, which mediates the ubiquitination of proteins involved in cell cycle progression, signal transduction and transcription (By similarity). In the SCF complex, serves as an adapter that links the F-box protein to CUL1 (By similarity). The E3 ubiquitin-protein ligase activity is regulated by the COP9 signalosome (CSN), which restores the ligase to its inactive state and resets the ligase for substrate recognition by reversing the activating neddylation on the cullin (By similarity). The functional specificity of the SCF complex depends on the F-box protein as substrate recognition component (By similarity). SCF(BTRC) and SCF(FBXW11) direct ubiquitination of CTNNB1 and participate in Wnt signaling. SCF(FBXW11) directs ubiquitination of phosphorylated NFKBIA. SCF(BTRC) directs ubiquitination of NFKBIB, NFKBIE, ATF4, SMAD3, SMAD4, CDC25A, FBXO5, CEP68 and probably NFKB2. SCF(SKP2) directs ubiquitination of phosphorylated CDKN1B/p27kip and is involved in regulation of G1/S transition. SCF(SKP2) directs ubiquitination of ORC1, CDT1, RBL2, ELF4, CDKN1A, RAG2, FOXO1A, and probably MYC and TAL1. SCF(FBXW7) directs ubiquitination of cyclin E, NOTCH1 released notch intracellular domain (NICD), and probably PSEN1. SCF(FBXW2) directs ubiquitination of GCM1. SCF(FBXO32) directs ubiquitination of MYOD1. SCF(FBXO7) directs ubiquitination of BIRC2 and DLGAP5. SCF(FBXO33) directs ubiquitination of YBX1. SCF(FBXO11) directs ubiquitination of BCL6 and DTL but does not seem to direct ubiquitination of TP53. SCF(BTRC) mediates the ubiquitination of NFKBIA at 'Lys-21' and 'Lys-22'; the degradation frees the associated NFKB1-RELA dimer to translocate into the nucleus and to activate transcription. SCF(CCNF) directs ubiquitination of CCP110. SCF(FBXL3) and SCF(FBXL21) direct ubiquitination of CRY1 and CRY2. SCF(FBXO9) directs ubiquitination of TTI1 and TELO2 (By similarity). SCF(FBXO10) direct ubiquitination of BCL2. Core component of the Cul7-RING(FBXW8) ubiquitin ligase complex, which mediates the ubiquitination and subsequent proteasomal degradation of target proteins (By similarity). Also acts as a core component of the Cul1-RING(FBXL4) ubiquitin ligase complex, which mediates the ubiquitination and subsequent proteasomal degradation of BNIP3 and BNIP3L (By similarity). Cooperates with FBXO47 to promote centromere pairing and prevent premature chromosome desynapsis during meiotic prophase I (By similarity).
  Evidence for the pathway: by similarity
Member: Suppressor of cytokine signaling 1, gene Socs1, UniProt Q9QX78
  Location: Nucleus. Cytoplasmic vesicle
  Function: Essential negative regulator of type I and type II interferon (IFN) signaling, as well as that of other cytokines, including IL2, IL4, IL6 and leukemia inhibitory factor (LIF). Down-regulates cytokine signaling by inhibiting the JAK/STAT signaling pathway. Acts by binding to JAK proteins and to IFNGR1 and inhibiting their kinase activity. In vitro, suppresses Tec protein-tyrosine activity. Regulates IFN-gamma (IFNG)-mediated sensory neuron survival. Probable substrate recognition component of an ECS (Elongin BC-CUL2/5-SOCS-box protein) E3 ubiquitin ligase complex which mediates the ubiquitination and subsequent proteasomal degradation of target proteins.
Member: Suppressor of cytokine signaling 2, gene Socs2, UniProt O88582
  Location: Cytoplasm
  Function: Substrate-recognition component of a cullin-5-RING E3 ubiquitin-protein ligase complex (ECS complex, also named CRL5 complex), which mediates the ubiquitination and subsequent proteasomal degradation of target proteins, such as EPOR and GHR. Specifically recognizes and binds phosphorylated proteins via its SH2 domain, promoting their ubiquitination. The ECS(SOCS2) complex acts as a key regulator of growth hormone receptor (GHR) levels by mediating ubiquitination and degradation of GHR, following GHR phosphorylation by JAK2. The ECS(SOCS2) also catalyzes ubiquitination and degradation of JAK2-phosphorylated EPOR.
  Evidence for the pathway: by similarity
Member: Suppressor of cytokine signaling 3, gene Socs3, UniProt O88583
  Function: SOCS family proteins form part of a classical negative feedback system that regulates cytokine signal transduction. SOCS3 is involved in negative regulation of cytokines that signal through the JAK/STAT pathway (By similarity). Inhibits signal transduction by binding to transmembrane signaling receptors including IL6ST/gp130, LIFR, EPOR, INSR, IL12RB2, CSF3R/G-CSF-R and LEPR. Binding to JAK2 inhibits its kinase activity and regulates IL6 signaling. Suppresses fetal liver erythropoiesis. Regulates onset and maintenance of allergic responses mediated by T-helper type 2 cells (By similarity). Probable substrate recognition component of a SCF-like ECS (Elongin BC-CUL2/5-SOCS-box protein) E3 ubiquitin-protein ligase complex which mediates the ubiquitination and subsequent proteasomal degradation of target proteins (By similarity). Upon OSM stimulation, negatively regulates the JAK-STAT signaling mediated through type II OSM receptor complex by interacting directly with JAK1 (By similarity).
Member: SPRY domain-containing SOCS box protein 2, gene Spsb2, UniProt Q5M877
  Location: Cytoplasm. Cytoplasm, cytosol
  Function: Substrate recognition component of a SCF-like ECS (Elongin BC-CUL2/5-SOCS-box protein) E3 ubiquitin-protein ligase complex which mediates the ubiquitination and subsequent proteasomal degradation of target proteins (By similarity). Negatively regulates nitric oxide (NO) production and limits cellular toxicity in activated macrophages by mediating the ubiquitination and proteasomal degradation of NOS2 (By similarity). Acts as a bridge which links NOS2 with the ECS E3 ubiquitin ligase complex components ELOC and CUL5 (By similarity).
Member: E3 ubiquitin-protein ligase CHIP, gene Stub1, UniProt A6HD62, EC 2.3.2.27
  S-ubiquitinyl-[E2 ubiquitin-conjugating enzyme]-L-cysteine + [acceptor protein]-L-lysine = [E2 ubiquitin-conjugating enzyme]-L-cysteine + N(6)-ubiquitinyl-[acceptor protein]-L-lysine.
  Location: Cytoplasm. Nucleus. Mitochondrion
  Evidence for the pathway: by similarity
Member: BTB/POZ domain-containing adapter for CUL3-mediated RhoA degradation protein 2, gene Tnfaip1, UniProt Q7TNY1
  Location: Cytoplasm. Nucleus. Endosome
  Function: Substrate-specific adapter of a BCR (BTB-CUL3-RBX1) E3 ubiquitin-protein ligase complex involved in regulation of cytoskeleton structure. The BCR(TNFAIP1) E3 ubiquitin ligase complex mediates the ubiquitination of RHOA, leading to its degradation by the proteasome, thereby regulating the actin cytoskeleton and cell migration. Its interaction with RHOB may regulate apoptosis (By similarity). May enhance the PCNA-dependent DNA polymerase delta activity.
Member: TNF receptor-associated factor 6, gene Traf6, UniProt B5DF45, EC 2.3.2.27
  S-ubiquitinyl-[E2 ubiquitin-conjugating enzyme]-L-cysteine + [acceptor protein]-L-lysine = [E2 ubiquitin-conjugating enzyme]-L-cysteine + N(6)-ubiquitinyl-[acceptor protein]-L-lysine.
  Location: Cytoplasm. Cytoplasm, cell cortex. Nucleus. Lipid droplet
  Function: E3 ubiquitin ligase that, together with UBE2N and UBE2V1, mediates the synthesis of 'Lys-63'-linked-polyubiquitin chains conjugated to proteins, such as ECSIT, IKBKG, IRAK1, AKT1 and AKT2. Also mediates ubiquitination of free/unanchored polyubiquitin chain that leads to MAP3K7 activation. Leads to the activation of NF-kappa-B and JUN (By similarity). Seems to also play a role in dendritic cells (DCs) maturation and/or activation (By similarity). Represses c-Myb-mediated transactivation, in B-lymphocytes. Adapter protein that seems to play a role in signal transduction initiated via TNF receptor, IL-1 receptor and IL-17 receptor (By similarity). Regulates osteoclast differentiation by mediating the activation of adapter protein complex 1 (AP-1) and NF-kappa-B, in response to RANK-L stimulation (By similarity). Together with MAP3K8, mediates CD40 signals that activate ERK in B-cells and macrophages, and thus may play a role in the regulation of immunoglobulin production (By similarity). Acts as a regulator of the JNK and NF-kappa-B signaling pathways by initiating assembly of heterotypic 'Lys-63'-/'Lys-48'-linked branched ubiquitin chains that are then recognized by TAB2: TRAF6 catalyzes initial 'Lys-63'-linked-polyubiquitin chains that are then branched via 'Lys-48'-linked polyubiquitin by HUWE1. 'Lys-63'-/'Lys-48'-linked branched ubiquitin chains protect 'Lys-63'-linkages from CYLD deubiquitination. Also participates in the TCR signaling by ubiquitinating LAT (By similarity).
  Evidence for the pathway: by similarity
